(R)-pantothenate biosynthesis in Gillisella ampelina (strain ATCC BAA-846 / DSM 112012 / S4) (Agrobacterium vitis)

Class: Cofactor biosynthesis

Sub-pathway: (R)-pantoate from 3-methyl-2-oxobutanoate
Step 1 of 2: 3-methyl-2-oxobutanoate hydroxymethyltransferase, gene panB (Avi_2847), UniProt B9JXS3, EC 2.1.2.11
  (6R)-5,10-methylene-5,6,7,8-tetrahydrofolate + 3-methyl-2-oxobutanoate + H2O = 2-dehydropantoate + (6S)-5,6,7,8-tetrahydrofolate [RHEA:11824]
  Cofactors: Mg(2+)
  Location: Cytoplasm
  Evidence for the pathway: by sequence model

Sub-pathway: (R)-pantothenate from (R)-pantoate and beta-alanine
Step 1 of 1: Pantothenate synthetase, gene panC (Avi_2846), UniProt B9JXS2, EC 6.3.2.1
  (R)-pantoate + beta-alanine + ATP = (R)-pantothenate + AMP + diphosphate + H(+) [RHEA:10912]
  Location: Cytoplasm
  Function: Catalyzes the condensation of pantoate with beta-alanine in an ATP-dependent reaction via a pantoyl-adenylate intermediate.
  Evidence for the pathway: by sequence model
